MNXR129620: glutathione transferase

Reaction: S-(N-Phenethylthiocarbamoyl)glutathione = glutathione + phenethyl isothiocyanate
Not balanced or not checked.
EC numbers: 2.5.1.18 (glutathione transferase)

The same reaction in each source database:
- SABIO-RK 10329: Reduced glutathione + Phenethyl isothiocyanate = S-(N-Phenethylthiocarbamoyl)glutathione
